Automatic matches of the figure's words to Homo sapiens gene names (unchecked): GNAQ, ALOX5, LTC4S, GNB1, GNG13, SI, IL25, GNAT3, CHAT, PLCB2, ITPR3, TRPM5, ITPR2, SUCNR1, CHRM3, CHRM1, CHRM2

Caption: A) Small intestinal tuft cells sense the presence of helminth worms via an unidentified receptor and ligand. Tuft cell-derived IL-25 and CysLTs activate lamina propria ILC2s to drive epithelial remodeling, eosinophilia, and worm clearance. The calcium-gated cation channel TRPM5, downstream of canonical taste transduction in taste cells, is also required for helminth sensing, though Gnat3−/− mice are not affected. Additionally, while some helminths can produce succinate as a metabolic byproduct, Sucnr1−/− mice have no defect in tuft hyperplasia in response to helminth infection. Following initial activation and IL-13 signaling, tuft cells express TAS2Rs, which may sense “bitter” substances found in T. spiralis excretory-secretory products, and result in additional release of IL-25. G-alpha O/I subunits, as well as the G-gamma 13 subunit and PLCB2, have also been implicated in T. spiralis sensing and IL-25 release. Potentiating TRPM5 with stevioside is sufficient to cause release of IL-25. Specifically in the distal SI, tuft cells monitor the metabolite succinate, which can be produced by Tritrichomonas protists as well as dysbiotic bacteria. Unlike helminth sensing, GNAT3 is required for the succinate response, as are PLCB2 and TRPM5, indicating a canonical taste transduction pathway. B) Airway tuft cells have been studied most thoroughly in the respiratory and tracheal epithelia. Respiratory tuft cells (and olfactory tuft cells) use the receptor P2Y2 to sense ATP released from cells via an unknown mechanism following treatment with Alternaria alternata or house dust mite. ATP signaling drives increased intracellular Ca2+ and release of CysLTs that recruit eosinophils and amplify type 2 inflammation. It remains unclear if tracheal tuft cells produce CysLTs. Respiratory tuft cells also express numerous TAS2Rs, which bind denatonium and the “bitter” QSMs produced by certain Gram-negative bacteria. Signaling activates the canonical taste transduction pathway, resulting in release of ACh that signals on peptidergic neurons to rapidly induce a drop in breathing rate and neurogenic inflammation. In the trachea, where tuft cells are less extensively innervated, sensing of bacterial formylated peptides, QSMs, or denatonium activate PLCB2, Ca2+ flux, and TRPM5-dependent ACh release. Via CHRMs, ACh signals in both a paracrine fashion on neighboring ciliated cells to increase ciliary beat frequency and in an autocrine fashion on tuft cells to enhance or suppress the magnitude of Ca2+ flux. While TAS2Rs are assumed to be required for sensing QSMs and denatonium, they are not involved in formylated peptide sensing; the actual receptor remains unidentified. Dashed arrows indicate unconfirmed pathways. Abbreviations: Acetylcholine (ACh); Acyl-homoserine lactones (AHL); Arachidonate 5-lipoxygenase (ALOX5); Bitter taste receptor family (TAS2Rs); Choline acetyltransferase (ChAT); Cysteinyl leukotrienes (CysLTs); G Subunit Alpha Q/I/O (GNAQ/I/O); G Protein Subunit Alpha Transducin 3 (GNAT3); G Subunit Beta 1 (GNB1); G Subunit Gamma 13 (GNG13); Inositol 1,4,5-Trisphosphate Receptor Type 3 (ITPR); Leukotriene C4 synthase (LTC4S); Muscarinic ACh receptors (CHRMs); Phospholipase C Beta 2 (PLCB2); Pseudomonas quinolone signal (PQS); P2Y Purinoceptor 2 (P2Y2); Quorum-sensing molecules (QSMs); Small intestine (SI); Succinate receptor (SUCNR1); Transient Receptor Potential Cation Channel Subfamily M Member 5 (TRPM5); Vesicular acetylcholine transporter (VAChT). Created with BioRender.com.
Paper: Tuning tuft cells: new ligands and effector functions reveal tissue-specific function. Tyler E. Billipp, et al. Curr Opin Immunol. ;68:98-106. PMC7925335, F2
Pathway figure: Airway and small intestinal tuft cell signaling
